MNXR105757: Y+LAT2 Utilized transport

Reaction: L-proline [side 1] + Na(+) [side 1] + L-homoserine [side 2] = L-proline [side 2] + Na(+) [side 2] + L-homoserine [side 1]
Mass and charge balanced. Transport between compartments.
Compounds:
- L-proline (MNXM114; chebi:60039), C5H9NO2, charge 0, SMILES O=C([O-])[C@@H]1CCC[NH2+]1
- Na(+) (MNXM27; chebi:29101), Na, charge 1, SMILES [Na+]
- L-homoserine (MNXM353; chebi:57476), C4H9NO3, charge 0, SMILES [NH3+][C@@H](CCO)C(=O)[O-]

The same reaction in each source database:
- BiGG r1835 (Y+LAT2 Utilized transport): Sodium [cytosol] + L-Proline [cytosol] + L-Homoserine [extracellular] = L-Homoserine [cytosol] + Sodium [extracellular] + L-Proline [extracellular]
- VMH r1835: Sodium [extracellular] + L-homoserine [cytosol] + L-proline [extracellular] => Sodium [cytosol] + L-homoserine [extracellular] + L-proline [cytosol]
